emamectin benzoate
Mus musculus, Comparative Toxicogenomics Database, MeSH C108024

Emamectin benzoate results in increased expression of mRNA:
- Cyp2e1, Mgst1 (PMID 29268245)

Emamectin benzoate results in decreased activity of protein:
- Cat (PMID 29268245)

Interactions in context:
- Plant Oils inhibits the reaction [emamectin benzoate results in decreased activity of CAT protein] (PMID 29268245)
- Plant Oils inhibits the reaction [emamectin benzoate results in increased expression of CYP2E1 mRNA] (PMID 29268245)
- Plant Oils inhibits the reaction [emamectin benzoate results in increased expression of MGST1 mRNA] (PMID 29268245)

Effects on cell and tissue processes:
- emamectin benzoate results in increased cellular response to DNA damage stimulus, in Liver (PMID 29268245)
- emamectin benzoate results in increased cellular response to DNA damage stimulus, in Kidney (PMID 29268245)
- Plant Oils inhibits the reaction [emamectin benzoate results in increased cellular response to DNA damage stimulus], in Liver (PMID 29268245)
- Plant Oils inhibits the reaction [emamectin benzoate results in increased cellular response to DNA damage stimulus], in Kidney (PMID 29268245)
- emamectin benzoate results in decreased glutathione biosynthetic process, in Kidney (PMID 29268245)
- emamectin benzoate results in decreased glutathione biosynthetic process, in Liver (PMID 29268245)
- Plant Oils inhibits the reaction [emamectin benzoate results in decreased glutathione biosynthetic process], in Liver (PMID 29268245)
- Plant Oils inhibits the reaction [emamectin benzoate results in decreased glutathione biosynthetic process], in Kidney (PMID 29268245)
- emamectin benzoate results in increased lipid catabolic process, in Liver (PMID 29268245)
- emamectin benzoate results in increased lipid catabolic process, in Kidney (PMID 29268245)
- emamectin benzoate results in increased lipid catabolic process, in Brain (PMID 29268245)
- Plant Oils inhibits the reaction [emamectin benzoate results in increased lipid catabolic process], in Liver (PMID 29268245)
- Plant Oils inhibits the reaction [emamectin benzoate results in increased lipid catabolic process], in Kidney (PMID 29268245)
- Plant Oils inhibits the reaction [emamectin benzoate results in increased lipid catabolic process], in Brain (PMID 29268245)
- emamectin benzoate results in increased mononuclear cell migration, in Liver (PMID 29268245)
- emamectin benzoate results in increased mononuclear cell migration, in Kidney (PMID 29268245)
- emamectin benzoate results in increased mononuclear cell migration, in Cerebellum, Meninges (PMID 29268245)
- Plant Oils inhibits the reaction [emamectin benzoate results in increased mononuclear cell migration], in Liver (PMID 29268245)
- Plant Oils inhibits the reaction [emamectin benzoate results in increased mononuclear cell migration], in Kidney (PMID 29268245)
- Plant Oils inhibits the reaction [emamectin benzoate results in increased mononuclear cell migration], in Cerebellum, Meninges (PMID 29268245)
- emamectin benzoate results in increased necrotic cell death, in Liver (PMID 29268245)
- Plant Oils inhibits the reaction [emamectin benzoate results in increased necrotic cell death], in Liver (PMID 29268245)
- emamectin benzoate results in decreased superoxide dismutase activity, in Liver (PMID 29268245)
- emamectin benzoate results in decreased superoxide dismutase activity, in Kidney (PMID 29268245)
- emamectin benzoate results in decreased superoxide dismutase activity, in Brain (PMID 29268245)
- Plant Oils inhibits the reaction [emamectin benzoate results in decreased superoxide dismutase activity], in Liver (PMID 29268245)
- Plant Oils inhibits the reaction [emamectin benzoate results in decreased superoxide dismutase activity], in Brain (PMID 29268245)
